12-epi-hapalindole biosynthesis (MetaCyc pathway; reactions matched in BKMS-react)

1. (2S)-3-(1H-indol-3-yl)-2-isocyanopropanoate + 2-oxoglutarate + O2 = 3-[(Z)-2-isocyanoethenyl]-1H-indole + succinate + 2 CO2 + H2O
   enzyme: 3-[(Z)-2-isocyanoethenyl]-1H-indole synthase (EC 1.14.20.11)
   note: natural substrates
   ids: MetaCyc RXN-19268; BRENDA BR52405
2. geranyl diphosphate + 3-[(Z)-2-isocyanoethenyl]-1H-indole = 3-geranyl-3-[(Z)-2-isocyanoethenyl]-1H-indole + diphosphate
   enzyme: 3-geranyl-3-[(Z)-2-isocyanoethenyl]indole synthase (EC 2.5.1.146)
   note: natural substrates
   ids: MetaCyc RXN-19272; BRENDA BR52418
3. L-tryptophan + D-ribulose 5-phosphate = (2S)-3-(1H-indol-3-yl)-2-isocyanopropanoate + hydroxyacetone + formaldehyde + phosphate + H2O
   enzyme: L-tryptophan isonitrile synthase (EC 4.1.99.25)
   note: natural substrates
   ids: MetaCyc RXN-19264; BRENDA BR52464
4. 3-geranyl-3-[(Z)-2-isocyanoethenyl]-1H-indole = 12-epi-hapalindole U
   enzyme: 12-epi-hapalindole U synthase (EC 5.5.1.32)
   note: natural substrates
   ids: MetaCyc RXN-19273; BRENDA BR52375
Gene names in square brackets are Swiss-Prot proteins with that EC number.